Organism: Escherichia coli K-12 MG1655

## Pathways
phospholipid biosynthesis CL(15:0cyclo/17:0cycw7c/17:0cycw7c/19:0cycv8c) (PW001155); phospholipid biosynthesis CL(15:0cyclo/17:0cycw7c/18:1(9Z)/17:0cycw7c) (PW001156); phospholipid biosynthesis CL(15:0cyclo/17:0cycw7c/18:1(9Z)/18:1(9Z)) (PW001157); phospholipid biosynthesis CL(15:0cyclo/17:0cycw7c/19:0cycv8c/17:0cycw7c) (PW001158); phospholipid biosynthesis CL(15:0cyclo/18:1(9Z)/14:0/15:0cyclo) (PW001159); phospholipid biosynthesis CL(15:0cyclo/18:1(9Z)/14:0/18:1(9Z)) (PW001160); phospholipid biosynthesis CL(15:0cyclo/18:1(9Z)/15:0cyclo/14:0) (PW001161); phospholipid biosynthesis CL(15:0cyclo/18:1(9Z)/15:0cyclo/17:0cycw7c) (PW001162); phospholipid biosynthesis CL(15:0cyclo/18:1(9Z)/15:0cyclo/18:1(9Z)) (PW001163); phospholipid biosynthesis CL(15:0cyclo/18:1(9Z)/15:0cyclo/19:0cycv8c) (PW001164); phospholipid biosynthesis CL(15:0cyclo/18:1(9Z)/16:0/16:0) (PW001165); phospholipid biosynthesis CL(15:0cyclo/18:1(9Z)/16:0/18:1(9Z)) (PW001166); phospholipid biosynthesis CL(15:0cyclo/18:1(9Z)/16:1(9Z)/16:1(9Z)) (PW001167); phospholipid biosynthesis CL(15:0cyclo/18:1(9Z)/16:1(9Z)/18:1(9Z)) (PW001168); phospholipid biosynthesis CL(15:0cyclo/18:1(9Z)/17:0cycw7c/15:0cyclo) (PW001169); phospholipid biosynthesis CL(15:0cyclo/18:1(9Z)/17:0cycw7c/17:0cycw7c) (PW001170); phospholipid biosynthesis CL(15:0cyclo/18:1(9Z)/17:0cycw7c/18:1(9Z)) (PW001171); phospholipid biosynthesis CL(15:0cyclo/18:1(9Z)/18:1(9Z)/14:0) (PW001172); phospholipid biosynthesis CL(15:0cyclo/18:1(9Z)/18:1(9Z)/15:0cyclo) (PW001173); phospholipid biosynthesis CL(15:0cyclo/18:1(9Z)/18:1(9Z)/16:0) (PW001174); phospholipid biosynthesis CL(15:0cyclo/18:1(9Z)/18:1(9Z)/16:1(9Z)) (PW001175); phospholipid biosynthesis CL(15:0cyclo/18:1(9Z)/18:1(9Z)/17:0cycw7c) (PW001176); phospholipid biosynthesis CL(15:0cyclo/18:1(9Z)/18:1(9Z)/18:1(9Z)) (PW001177); phospholipid biosynthesis CL(15:0cyclo/18:1(9Z)/18:1(9Z)/19:0cycv8c) (PW001178); phospholipid biosynthesis CL(15:0cyclo/18:1(9Z)/19:0cycv8c/15:0cyclo) (PW001179); phospholipid biosynthesis CL(15:0cyclo/18:1(9Z)/19:0cycv8c/18:1(9Z)) (PW001180); phospholipid biosynthesis CL(15:0cyclo/18:1(9Z)/19:0cycv8c/19:0cycv8c) (PW001181); phospholipid biosynthesis CL(15:0cyclo/19:0cycv8c/14:0/15:0cyclo) (PW001182); phospholipid biosynthesis CL(15:0cyclo/19:0cycv8c/14:0/19:0cycv8c) (PW001183); phospholipid biosynthesis CL(15:0cyclo/19:0cycv8c/15:0cyclo/14:0) (PW001184); phospholipid biosynthesis CL(15:0cyclo/19:0cycv8c/15:0cyclo/17:0cycw7c) (PW001187); phospholipid biosynthesis CL(15:0cyclo/19:0cycv8c/15:0cyclo/19:0cycv8c) (PW001188); phospholipid biosynthesis CL(15:0cyclo/19:0cycv8c/16:0/16:0) (PW001189); phospholipid biosynthesis CL(15:0cyclo/19:0cycv8c/16:0/19:0cycv8c) (PW001190); phospholipid biosynthesis CL(15:0cyclo/19:0cycv8c/16:1(9Z)/16:1(9Z)) (PW001191); phospholipid biosynthesis CL(15:0cyclo/19:0cycv8c/16:1(9Z)/19:0cycv8c) (PW001192); phospholipid biosynthesis CL(15:0cyclo/19:0cycv8c/17:0cycw7c/15:0cyclo) (PW001193); phospholipid biosynthesis CL(15:0cyclo/19:0cycv8c/17:0cycw7c/17:0cycw7c) (PW001195); phospholipid biosynthesis CL(15:0cyclo/19:0cycv8c/18:1(9Z)/18:1(9Z)) (PW001196); phospholipid biosynthesis CL(15:0cyclo/19:0cycv8c/18:1(9Z)/19:0cycv8c) (PW001197); phospholipid biosynthesis CL(15:0cyclo/19:0cycv8c/19:0cycv8c/14:0) (PW001198); phospholipid biosynthesis CL(15:0cyclo/19:0cycv8c/19:0cycv8c/15:0cyclo) (PW001199); phospholipid biosynthesis CL(15:0cyclo/19:0cycv8c/19:0cycv8c/16:0) (PW001200); phospholipid biosynthesis CL(15:0cyclo/19:0cycv8c/19:0cycv8c/16:1(9Z)) (PW001201); phospholipid biosynthesis CL(15:0cyclo/19:0cycv8c/19:0cycv8c/18:1(9Z)) (PW001202); phospholipid biosynthesis CL(15:0cyclo/19:0cycv8c/19:0cycv8c/19:0cycv8c) (PW001203); phospholipid biosynthesis CL(16:0/14:0/14:0/14:0) (PW001204); phospholipid biosynthesis CL(16:0/14:0/14:0/16:0) (PW001205); phospholipid biosynthesis CL(16:0/14:0/14:0/16:1(9Z)) (PW001206); phospholipid biosynthesis CL(16:0/14:0/14:0/18:1(9Z)) (PW001207); phospholipid biosynthesis CL(16:0/14:0/14:0/19:0cycv8c) (PW001208); phospholipid biosynthesis CL(16:0/14:0/16:0/14:0) (PW001209); phospholipid biosynthesis CL(16:0/14:0/16:1(9Z)/14:0) (PW001213); phospholipid biosynthesis CL(16:0/14:0/16:1(9Z)/16:1(9Z)) (PW001214); phospholipid biosynthesis CL(16:0/14:0/17:0cycw7c/17:0cycw7c) (PW001215); phospholipid biosynthesis CL(16:0/14:0/18:1(9Z)/14:0) (PW001216); phospholipid biosynthesis CL(16:0/14:0/18:1(9Z)/18:1(9Z)) (PW001217); phospholipid biosynthesis CL(16:0/14:0/19:0cycv8c/14:0) (PW001218); phospholipid biosynthesis CL(16:0/14:0/19:0cycv8c/19:0cycv8c) (PW001219); phospholipid biosynthesis CL(16:0/15:0cyclo/14:0/15:0cyclo) (PW001220); phospholipid biosynthesis CL(16:0/15:0cyclo/15:0cyclo/14:0) (PW001221); phospholipid biosynthesis CL(16:0/15:0cyclo/15:0cyclo/16:1(9Z)) (PW001222); phospholipid biosynthesis CL(16:0/15:0cyclo/15:0cyclo/17:0cycw7c) (PW001223); phospholipid biosynthesis CL(16:0/15:0cyclo/15:0cyclo/18:1(9Z)) (PW001224); phospholipid biosynthesis CL(16:0/15:0cyclo/15:0cyclo/19:0cycv8c) (PW001225); phospholipid biosynthesis CL(16:0/15:0cyclo/16:0/16:0) (PW001226); phospholipid biosynthesis CL(16:0/15:0cyclo/16:0/16:1(9Z)) (PW001227); phospholipid biosynthesis CL(16:0/15:0cyclo/16:0/17:0cycw7c) (PW001228); phospholipid biosynthesis CL(16:0/15:0cyclo/16:0/18:1(9Z)) (PW001229); phospholipid biosynthesis CL(16:0/15:0cyclo/16:0/19:0cycv8c) (PW001230); phospholipid biosynthesis CL(16:0/15:0cyclo/16:1(9Z)/15:0cyclo) (PW001231); phospholipid biosynthesis CL(16:0/15:0cyclo/16:1(9Z)/16:0) (PW001232); phospholipid biosynthesis CL(16:0/15:0cyclo/16:1(9Z)/16:1(9Z)) (PW001235); phospholipid biosynthesis CL(16:0/15:0cyclo/17:0cycw7c/15:0cyclo) (PW001236); phospholipid biosynthesis CL(16:0/15:0cyclo/17:0cycw7c/16:0) (PW001237); phospholipid biosynthesis CL(16:0/15:0cyclo/17:0cycw7c/17:0cycw7c) (PW001238); phospholipid biosynthesis CL(16:0/15:0cyclo/18:1(9Z)/15:0cyclo) (PW001239); phospholipid biosynthesis CL(16:0/15:0cyclo/18:1(9Z)/16:0) (PW001242); phospholipid biosynthesis CL(16:0/15:0cyclo/18:1(9Z)/18:1(9Z)) (PW001243); phospholipid biosynthesis CL(16:0/15:0cyclo/19:0cycv8c/15:0cyclo) (PW001245); phospholipid biosynthesis CL(16:0/15:0cyclo/19:0cycv8c/16:0) (PW001246); phospholipid biosynthesis CL(16:0/15:0cyclo/19:0cycv8c/19:0cycv8c) (PW001247); phospholipid biosynthesis CL(16:0/16:0/14:0/14:0) (PW001250); phospholipid biosynthesis CL(16:0/16:0/14:0/16:1(9Z)) (PW001252); phospholipid biosynthesis CL(16:0/16:0/14:0/17:0cycw7c) (PW001254); phospholipid biosynthesis CL(16:0/16:0/14:0/18:1(9Z)) (PW001255); phospholipid biosynthesis CL(16:0/16:0/14:0/19:0cycv8c) (PW001256); phospholipid biosynthesis CL(16:0/16:0/16:0/17:0cycw7c) (PW001257); phospholipid biosynthesis CL(16:0/16:0/16:0/18:1(9Z)) (PW001258); phospholipid biosynthesis CL(16:0/16:0/16:0/19:0cycv8c) (PW001259); phospholipid biosynthesis CL(16:0/16:0/16:1(9Z)/14:0) (PW001260); phospholipid biosynthesis CL(16:0/16:0/16:1(9Z)/15:0cyclo) (PW001261); phospholipid biosynthesis CL(16:0/16:0/16:1(9Z)/16:0) (PW001264); phospholipid biosynthesis CL(16:0/16:0/16:1(9Z)/16:1(9Z)) (PW001265); phospholipid biosynthesis CL(16:0/16:0/16:1(9Z)/17:0cycw7c) (PW001267); phospholipid biosynthesis CL(16:0/16:0/16:1(9Z)/18:1(9Z)) (PW001268); phospholipid biosynthesis CL(16:0/16:0/16:1(9Z)/19:0cycv8c) (PW001269); phospholipid biosynthesis CL(16:0/16:0/17:0cycw7c/14:0) (PW001270); phospholipid biosynthesis CL(16:0/16:0/17:0cycw7c/15:0cyclo) (PW001271); phospholipid biosynthesis CL(16:0/16:0/17:0cycw7c/16:0) (PW001272); phospholipid biosynthesis CL(16:0/16:0/17:0cycw7c/16:1(9Z)) (PW001273); phospholipid biosynthesis CL(16:0/16:0/17:0cycw7c/17:0cycw7c) (PW001274); phospholipid biosynthesis CL(16:0/16:0/17:0cycw7c/18:1(9Z)) (PW001277); phospholipid biosynthesis CL(16:0/16:0/17:0cycw7c/19:0cycv8c) (PW001278); phospholipid biosynthesis CL(16:0/16:0/18:1(9Z)/14:0) (PW001266); phospholipid biosynthesis CL(16:0/16:0/18:1(9Z)/15:0cyclo) (PW001279); phospholipid biosynthesis CL(16:0/16:0/18:1(9Z)/16:0) (PW001280); phospholipid biosynthesis CL(16:0/16:0/18:1(9Z)/16:1(9Z)) (PW001281); phospholipid biosynthesis CL(16:0/16:0/18:1(9Z)/17:0cycw7c) (PW001282); phospholipid biosynthesis CL(16:0/16:0/18:1(9Z)/18:1(9Z)) (PW001283); phospholipid biosynthesis CL(16:0/16:0/18:1(9Z)/19:0cycv8c) (PW001284); phospholipid biosynthesis CL(16:0/16:0/19:0cycv8c/14:0) (PW001285); phospholipid biosynthesis CL(16:0/16:0/19:0cycv8c/15:0cyclo) (PW001286); phospholipid biosynthesis CL(16:0/16:0/19:0cycv8c/16:0) (PW001287); phospholipid biosynthesis CL(16:0/16:0/19:0cycv8c/16:1(9Z)) (PW001288); phospholipid biosynthesis CL(16:0/16:0/19:0cycv8c/17:0cycw7c) (PW001289); phospholipid biosynthesis CL(16:0/16:0/19:0cycv8c/18:1(9Z)) (PW001290); phospholipid biosynthesis CL(16:0/16:1(9Z)/14:0/14:0) (PW001293); phospholipid biosynthesis CL(16:0/16:1(9Z)/14:0/16:0) (PW001294); phospholipid biosynthesis CL(16:0/16:1(9Z)/14:0/16:1(9Z)) (PW001295); phospholipid biosynthesis CL(16:0/16:1(9Z)/16:0/14:0) (PW001296); phospholipid biosynthesis CL(16:0/16:1(9Z)/16:0/16:1(9Z)) (PW001297); phospholipid biosynthesis CL(16:0/16:1(9Z)/16:0/17:0cycw7c) (PW001303); phospholipid biosynthesis CL(16:0/16:1(9Z)/16:0/18:1(9Z)) (PW001305); phospholipid biosynthesis CL(16:0/16:1(9Z)/16:0/19:0cycv8c) (PW001306); phospholipid biosynthesis CL(16:0/16:1(9Z)/16:1(9Z)/14:0) (PW001307); phospholipid biosynthesis CL(16:0/16:1(9Z)/16:1(9Z)/16:0) (PW001308); phospholipid biosynthesis CL(16:0/16:1(9Z)/16:1(9Z)/16:1(9Z)) (PW001311); phospholipid biosynthesis CL(16:0/16:1(9Z)/16:1(9Z)/17:0cycw7c) (PW001312); phospholipid biosynthesis CL(16:0/16:1(9Z)/16:1(9Z)/18:1(9Z)) (PW001313); phospholipid biosynthesis CL(16:0/16:1(9Z)/17:0cycw7c/16:0) (PW001315); phospholipid biosynthesis CL(16:0/16:1(9Z)/17:0cycw7c/16:1(9Z)) (PW001325); phospholipid biosynthesis CL(16:0/16:1(9Z)/17:0cycw7c/17:0cycw7c) (PW001327); phospholipid biosynthesis CL(16:0/16:1(9Z)/18:1(9Z)/16:0) (PW001328); phospholipid biosynthesis CL(16:0/16:1(9Z)/18:1(9Z)/16:1(9Z)) (PW001329); phospholipid biosynthesis CL(16:0/16:1(9Z)/18:1(9Z)/18:1(9Z)) (PW001330); phospholipid biosynthesis CL(16:0/16:1(9Z)/19:0cycv8c/16:0) (PW001335); phospholipid biosynthesis CL(16:0/16:1(9Z)/19:0cycv8c/16:1(9Z)) (PW001336); phospholipid biosynthesis CL(16:0/16:1(9Z)/19:0cycv8c/19:0cycv8c) (PW001337); phospholipid biosynthesis CL(16:0/17:0cycw7c/14:0/16:0) (PW001338); phospholipid biosynthesis CL(16:0/17:0cycw7c/14:0/17:0cycw7c) (PW001339); phospholipid biosynthesis CL(16:0/17:0cycw7c/16:0/14:0) (PW001342); phospholipid biosynthesis CL(16:0/17:0cycw7c/16:0/17:0cycw7c) (PW001343); phospholipid biosynthesis CL(16:0/17:0cycw7c/16:1(9Z)/16:1(9Z)) (PW001344); phospholipid biosynthesis CL(16:0/17:0cycw7c/16:1(9Z)/17:0cycw7c) (PW001345); phospholipid biosynthesis CL(16:0/17:0cycw7c/17:0cycw7c/14:0) (PW001346); phospholipid biosynthesis CL(16:0/17:0cycw7c/17:0cycw7c/16:1(9Z)) (PW001347); phospholipid biosynthesis CL(16:0/17:0cycw7c/17:0cycw7c/17:0cycw7c) (PW001351); phospholipid biosynthesis CL(16:0/17:0cycw7c/17:0cycw7c/18:1(9Z)) (PW001348); phospholipid biosynthesis CL(16:0/17:0cycw7c/17:0cycw7c/19:0cycv8c) (PW001349); phospholipid biosynthesis CL(16:0/17:0cycw7c/18:1(9Z)/17:0cycw7c) (PW001350); phospholipid biosynthesis CL(16:0/17:0cycw7c/18:1(9Z)/18:1(9Z)) (PW001352); phospholipid biosynthesis CL(16:0/17:0cycw7c/19:0cycv8c/17:0cycw7c) (PW001353); phospholipid biosynthesis CL(16:0/17:0cycw7c/19:0cycv8c/19:0cycv8c) (PW001354); phospholipid biosynthesis CL(16:0/18:1(9Z)/14:0/14:0) (PW001355); phospholipid biosynthesis CL(16:0/18:1(9Z)/14:0/16:0) (PW001356); phospholipid biosynthesis CL(16:0/18:1(9Z)/14:0/18:1(9Z)) (PW001357); phospholipid biosynthesis CL(16:0/18:1(9Z)/16:0/14:0) (PW001358); phospholipid biosynthesis CL(16:0/18:1(9Z)/16:0/17:0cycw7c) (PW001359); phospholipid biosynthesis CL(16:0/18:1(9Z)/16:0/18:1(9Z)) (PW001360); phospholipid biosynthesis CL(16:0/18:1(9Z)/16:0/19:0cycv8c) (PW001361); phospholipid biosynthesis CL(16:0/18:1(9Z)/16:1(9Z)/16:1(9Z)) (PW001362); phospholipid biosynthesis CL(16:0/18:1(9Z)/16:1(9Z)/18:1(9Z)) (PW001363); phospholipid biosynthesis CL(16:0/18:1(9Z)/17:0cycw7c/16:0) (PW001364); phospholipid biosynthesis CL(16:0/18:1(9Z)/17:0cycw7c/17:0cycw7c) (PW001365); phospholipid biosynthesis CL(16:0/18:1(9Z)/17:0cycw7c/18:1(9Z)) (PW001366); phospholipid biosynthesis CL(16:0/18:1(9Z)/18:1(9Z)/14:0) (PW001367); phospholipid biosynthesis CL(16:0/18:1(9Z)/18:1(9Z)/16:0) (PW001368); phospholipid biosynthesis CL(16:0/18:1(9Z)/18:1(9Z)/16:1(9Z)) (PW001369); phospholipid biosynthesis CL(16:0/18:1(9Z)/18:1(9Z)/17:0cycw7c) (PW001370); phospholipid biosynthesis CL(16:0/18:1(9Z)/18:1(9Z)/18:1(9Z)) (PW001371); phospholipid biosynthesis CL(16:0/18:1(9Z)/18:1(9Z)/19:0cycv8c) (PW001378); phospholipid biosynthesis CL(16:0/18:1(9Z)/19:0cycv8c/16:0) (PW001379); phospholipid biosynthesis CL(16:0/18:1(9Z)/19:0cycv8c/18:1(9Z)) (PW001380); phospholipid biosynthesis CL(16:0/18:1(9Z)/19:0cycv8c/19:0cycv8c) (PW001381); phospholipid biosynthesis CL(16:0/19:0cycv8c/14:0/14:0) (PW001382); phospholipid biosynthesis CL(16:0/19:0cycv8c/14:0/16:0) (PW001389); phospholipid biosynthesis CL(16:0/19:0cycv8c/14:0/19:0cycv8c) (PW001390); phospholipid biosynthesis CL(16:0/19:0cycv8c/16:0/14:0) (PW001391); phospholipid biosynthesis CL(16:0/19:0cycv8c/16:0/17:0cycw7c) (PW001392); phospholipid biosynthesis CL(16:0/19:0cycv8c/16:1(9Z)/16:1(9Z)) (PW001393); phospholipid biosynthesis CL(16:0/19:0cycv8c/16:1(9Z)/19:0cycv8c) (PW001398); phospholipid biosynthesis CL(16:0/19:0cycv8c/17:0cycw7c/16:0) (PW001399); phospholipid biosynthesis CL(16:0/19:0cycv8c/17:0cycw7c/17:0cycw7c) (PW001400); phospholipid biosynthesis CL(16:0/19:0cycv8c/17:0cycw7c/19:0cycv8c) (PW001401); phospholipid biosynthesis CL(16:0/19:0cycv8c/18:1(9Z)/18:1(9Z)) (PW001402); phospholipid biosynthesis CL(16:0/19:0cycv8c/18:1(9Z)/19:0cycv8c) (PW001409); phospholipid biosynthesis CL(16:0/19:0cycv8c/19:0cycv8c/14:0) (PW001410); phospholipid biosynthesis CL(16:0/19:0cycv8c/19:0cycv8c/16:1(9Z)) (PW001411); phospholipid biosynthesis CL(16:0/19:0cycv8c/19:0cycv8c/17:0cycw7c) (PW001412); phospholipid biosynthesis CL(16:0/19:0cycv8c/19:0cycv8c/18:1(9Z)) (PW001413); phospholipid biosynthesis CL(16:1(9Z)/14:0/14:0/16:1(9Z)) (PW001416); phospholipid biosynthesis CL(16:1(9Z)/14:0/14:0/18:1(9Z)) (PW001417); phospholipid biosynthesis CL(16:1(9Z)/14:0/14:0/19:0cycv8c) (PW001418); phospholipid biosynthesis CL(16:1(9Z)/14:0/16:1(9Z)/14:0) (PW001419); phospholipid biosynthesis CL(16:1(9Z)/14:0/17:0cycw7c/17:0cycw7c) (PW001421); phospholipid biosynthesis CL(16:1(9Z)/14:0/18:1(9Z)/14:0) (PW001425); phospholipid biosynthesis CL(16:1(9Z)/14:0/18:1(9Z)/18:1(9Z)) (PW001427); phospholipid biosynthesis CL(16:1(9Z)/14:0/19:0cycv8c/14:0) (PW001429); phospholipid biosynthesis CL(16:1(9Z)/14:0/19:0cycv8c/19:0cycv8c) (PW001430); phospholipid biosynthesis CL(16:1(9Z)/15:0cyclo/14:0/15:0cyclo) (PW001431); phospholipid biosynthesis CL(16:1(9Z)/15:0cyclo/14:0/16:1(9Z)) (PW001437); phospholipid biosynthesis CL(16:1(9Z)/15:0cyclo/15:0cyclo/14:0) ) (PW001724); phospholipid biosynthesis CL(16:1(9Z)/15:0cyclo/15:0cyclo/17:0cycw7c) (PW001440); phospholipid biosynthesis CL(16:1(9Z)/15:0cyclo/15:0cyclo/18:1(9Z)) (PW001441); phospholipid biosynthesis CL(16:1(9Z)/15:0cyclo/15:0cyclo/19:0cycv8c) (PW001442); phospholipid biosynthesis CL(16:1(9Z)/15:0cyclo/16:0/16:1(9Z)) (PW001449); phospholipid biosynthesis CL(16:1(9Z)/15:0cyclo/16:1(9Z)/14:0) (PW001450); phospholipid biosynthesis CL(16:1(9Z)/15:0cyclo/16:1(9Z)/15:0cyclo) (PW001451); phospholipid biosynthesis CL(16:1(9Z)/15:0cyclo/16:1(9Z)/16:0) (PW001452); phospholipid biosynthesis CL(16:1(9Z)/15:0cyclo/16:1(9Z)/16:1(9Z)) (PW001453); phospholipid biosynthesis CL(16:1(9Z)/15:0cyclo/16:1(9Z)/18:1(9Z)) (PW001455); phospholipid biosynthesis CL(16:1(9Z)/15:0cyclo/16:1(9Z)/19:0cycv8c) (PW001456); phospholipid biosynthesis CL(16:1(9Z)/15:0cyclo/17:0cycw7c/15:0cyclo) (PW001457); phospholipid biosynthesis CL(16:1(9Z)/15:0cyclo/17:0cycw7c/16:1(9Z)) (PW001458); phospholipid biosynthesis CL(16:1(9Z)/15:0cyclo/17:0cycw7c/17:0cycw7c) (PW001459); phospholipid biosynthesis CL(16:1(9Z)/15:0cyclo/18:1(9Z)/15:0cyclo) (PW001460); phospholipid biosynthesis CL(16:1(9Z)/15:0cyclo/18:1(9Z)/16:1(9Z)) (PW001461); phospholipid biosynthesis CL(16:1(9Z)/15:0cyclo/18:1(9Z)/18:1(9Z)) (PW001462); phospholipid biosynthesis CL(16:1(9Z)/15:0cyclo/19:0cycv8c/15:0cyclo) (PW001463); phospholipid biosynthesis CL(16:1(9Z)/15:0cyclo/19:0cycv8c/16:1(9Z)) (PW001468); phospholipid biosynthesis CL(16:1(9Z)/15:0cyclo/19:0cycv8c/19:0cycv8c) (PW001469); phospholipid biosynthesis CL(16:1(9Z)/16:0/14:0/14:0) (PW001470); phospholipid biosynthesis CL(16:1(9Z)/16:0/14:0/16:0) (PW001471); phospholipid biosynthesis CL(16:1(9Z)/16:0/14:0/16:1(9Z)) (PW001472); phospholipid biosynthesis CL(16:1(9Z)/16:0/16:0/14:0) (PW001477); phospholipid biosynthesis CL(16:1(9Z)/16:0/16:0/17:0cycw7c) (PW001478); phospholipid biosynthesis CL(16:1(9Z)/16:0/16:0/18:1(9Z)) (PW001479); phospholipid biosynthesis CL(16:1(9Z)/16:0/16:0/19:0cycv8c) (PW001480)

Protein: Acyl carrier protein (acpP, b1094, UniProt P0A6A8); also called ACP, Cytosolic-activating factor, CAF, Fatty acid synthase acyl carrier protein (part 3 of 3)